Pathway figure: PAID study design on the role of PKC activation in immune/inflammation-related depression: a randomised placebo-controlled trial protocol
Paper: PAID study design on the role of PKC activation in immune/inflammation-related depression: a randomised placebo-controlled trial protocol. Xiaoyun Guo, et al. Gen Psychiatr. 2021;34(2):e100440. PMC8030460, F1

Caption: Protein kinase C (PKC) signalling pathway during the immune–inflammatory pathogenesis of TRD. Resting microglia could be activated into two subtypes: pro-inflammatory M1 microglia and anti-inflammatory M2 microglia. Maintaining a balanced state for the M1/M2 microglia is important for maintaining normal immunity in the CNS. Abnormal communication between microglia and neurons might lead to neuronal apoptosis, cognitive dysfunction and TRD. CNS, central nervous system; TRD, treatment-resistant depression.
